ProP effector
KEGG ortholog K03607
Symbol: proQ

Functional classification
- KEGG Orthology (KO) > Not Included in Pathway or Brite > Unclassified: signaling and cellular processes > Signaling proteins

Genes in model organisms
- Escherichia coli K-12 MG1655: proQ
- Pseudomonas aeruginosa PAO1: PA2582

Cross-references
- COG: COG3109

References
- Kunte HJ et al. Protein ProQ influences osmotic activation of compatible solute transporter ProP in Escherichia coli K-12. J Bacteriol 181:1537-43 (1999) PMID:10049386
